Reaction: hydroxytyrosol (MNXM56953) [side 1] = hydroxytyrosol (MNXM56953) [side 2]
Mass and charge balanced. Transport between compartments.
Compounds:
- hydroxytyrosol (MNXM56953; chebi:68889), C8H10O3, charge 0, SMILES OCCC1=CC(O)=C(O)C=C1

The same reaction in each source database:
- BiGG: 3,4-Dihydroxyphenylethanol [cytosol] = 3,4-Dihydroxyphenylethanol [extracellular]
- BiGG: 3,4-Dihydroxyphenylethanol [model boundary] = 3,4-Dihydroxyphenylethanol [extracellular]
- VMH: 3,4-Dihydroxyphenylethanol [extracellular] => 3,4-Dihydroxyphenylethanol [cytosol]

Names: Transport of 3, 4-Dihydroxyphenylethanol via Passive Diffusion; Exchange of 3, 4-Dihydroxyphenylethanol

Source identifiers: BiGG 34DHPEt, BiGG EX_34dhpe_e, VMH 34DHPEt
MetaNetX MNXR156341
